Curated chemical-gene interactions, Comparative Toxicogenomics Database
Organism: Rattus norvegicus

The compound results in decreased expression of mRNA:
- Cyp11a1, Cyp11b1, Cyp17a1, Dhcr7, HSD3B, Inha, Insl3, Lhcgr, Nr4a2, Ptch1, Scarb1, Sox9, Star (PMID 22112501)
- Hsd3b3 (PMID 33983380)

The compound results in increased expression of mRNA:
- Aldh1a1 (PMID 22112501)

The compound results in increased expression of protein:
- Pcna (PMID 22687992)

Effects on cell and tissue processes:
- the compound affects testosterone biosynthetic process, in Fetus, Testis (PMID 33983380)
- [the compound affects testosterone biosynthetic process] which results in decreased abundance of Testosterone, in Fetus, Testis (PMID 33983380)

Compound: diheptyl phthalate (MeSH C089799)
